Organism: Mus musculus

Receptors in cell-cell communication lists:
1. Cd40 (Tumor necrosis factor receptor superfamily member 5): listed by Cain 2020, CellChatDB v2, CellTalkDB, ConnectomeDB2025, Ding 2016, LIANA mouse consensus, NicheNet v1, OmniPath ligrecextra, Skelly 2018, Yuzwa 2016; CD40 signalling; cell-cell contact; KEGG: mmu04514; stimulation; PMID 9597126, 1374165, 24189063, 7516405, 7543281, 12324477, 11163401, 19426221, 17567982, 17183360, 10647992, 21285457, 1280226
2. Traf3 (TNF receptor-associated factor 3): listed by Cain 2020, CellTalkDB, LIANA mouse consensus, OmniPath ligrecextra, Skelly 2018; inhibition; PMID 10352240, 14568940, 16429118
3. Itga2b+Itgb3: listed by Baccin 2020, CellChatDB v2, LIANA mouse consensus; CD40 signalling; secreted signaling; secreted ligand; curators' verdict: correct; PMID 28676852, 22461623
4. Itga5 (Integrin alpha-5): listed by ConnectomeDB2025, NicheNet v1, Yuzwa 2016; inferred from the human pair; predicted; PMID 22461623, 33571526
5. Itga5+Itgb1: listed by Baccin 2020, CellChatDB v2, LIANA mouse consensus; CD40 signalling; secreted signaling; Cytokine; secreted ligand; curators' verdict: correct; PMID 28676852
6. Itgam (Integrin alpha-M): listed by Cain 2020, ConnectomeDB2025, Skelly 2018; PMID 17372166, 22461623, 32149455
7. Itgam+Itgb2: listed by Baccin 2020, CellChatDB v2, LIANA mouse consensus; CD40 signalling; secreted signaling; secreted ligand; curators' verdict: correct; PMID 28676852, 22461623
8. Itgb2 (Integrin beta-2): listed by Cain 2020, ConnectomeDB2025, Skelly 2018; inferred from the human pair; PMID 17372166, 22461623
9. Traf2 (TNF receptor-associated factor 2): listed by CellTalkDB, NicheNet v1; predicted; PMID 14568940, 10352240
10. Cd53 (Leukocyte surface antigen CD53): listed by LIANA mouse consensus
11. Cd5l (CD5 antigen-like): listed by Yuzwa 2016
12. Cd9 (CD9 antigen): listed by LIANA mouse consensus
13. D3YYP8: listed by OmniPath ligrecextra; PMID 24652469, 17372166
14. E9Q604: listed by OmniPath ligrecextra; PMID 32196115, 17372166
15. Itga2b (Integrin alpha-IIb): listed by ConnectomeDB2025; inferred from the human pair; PMID 11875495, 22461623
16. Itga4 (Integrin alpha-4): listed by ConnectomeDB2025; inferred from the human pair; PMID 33571526
17. Itgav (Integrin alpha-V): listed by ConnectomeDB2025; inferred from the human pair; PMID 31331973, 33571526
18. Itgb1 (Integrin beta-1): listed by ConnectomeDB2025; inferred from the human pair; PMID 22461623, 33571526
19. Itgb3 (Integrin beta-3): listed by ConnectomeDB2025; inferred from the human pair; PMID 11875495, 22461623, 31331973, 33571526
20. Q3U1U4: listed by OmniPath ligrecextra; PMID 32196115, 17372166
21. Traf1 (TNF receptor-associated factor 1): listed by CellTalkDB; PMID 17332487

Ligand: Cd40lg
Protein name: CD40 ligand